Enzyme: 2-acylglycerol O-acyltransferase
EC 2.3.1.22
Class: Transferases > Acyltransferases > Transferring groups other than aminoacyl groups
Systematic name: acyl-CoA:2-acylglycerol O-acyltransferase
Also called: acylglycerol palmitoyltransferase; monoglyceride acyltransferase; acyl coenzyme A-monoglyceride acyltransferase; monoacylglycerol acyltransferase

Reaction:
* acyl-CoA + 2-acylglycerol = CoA + diacylglycerol

Reactions in KEGG:
* Acyl-CoA + 1-Acylglycerol <=> CoA + 1,2-Diacyl-sn-glycerol (R03755)
* 2,3-Dehydroacyl-CoA + 1-Acylglycerol <=> CoA + 1,2-Diacyl-sn-glycerol (R03756)
* Acyl-CoA + 2-Acylglycerol <=> CoA + Diacylglycerol (R01368)
* 2,3-Dehydroacyl-CoA + 2-Acylglycerol <=> CoA + 1,2-Diacyl-sn-glycerol (R03838)

Substrates:
* acyl-CoA; 2-acylglycerol

Products:
* CoA; diacylglycerol

Pathways:
* Glycerolipid metabolism (map00561)
* Metabolic pathways (map01100)

Comment:
* Various 2-acylglycerols can act as acceptor; palmitoyl-CoA and other long-chain acyl-CoAs can act as donors. The sn-1 position and the sn-3 position are both acylated, at about the same rate.

Orthologs:
* 2-acylglycerol O-acyltransferase 1 (MOGAT1, MGAT1, K14458): human MOGAT1
* 2-acylglycerol O-acyltransferase 3 (MOGAT3, MGAT3, K14456): human MOGAT3
* 2-acylglycerol O-acyltransferase 2 (MOGAT2, MGAT2, K14457): human MOGAT2; budding yeast DGA1
* DGAT1/2-independent enzyme synthesizing storage lipids (TMEM68, DIESL, K29025): human TMEM68

History:
* EC 2.3.1.22 created 1972, modified 1986, modified 1989

References:
* Manganaro F and Kuksis A. Purification and preliminary characterization of 2-monoacylglycerol acyltransferase from rat intestinal villus cells. Can J Biochem Cell Biol 63:341-7 (1985) PMID:4016575
